ADCY7: pathway-derived functional interactions
Reactome functional interaction network. Organism: Homo sapiens.

- ADCY7 acts on [catalysis] PRKACA, PRKACB, PRKACG, PRKAR1A, PRKAR1B, PRKAR2A, PRKAR2B.
- ADCY7 acts on and is acted on by [activation, catalysis, same complex, shared input] GNAL.
- ADCY7 inhibits (-) and is acted on by [activation, catalysis, inhibition, same complex, shared input] GNAS.
- ADCY7 is acted on by [activation, same complex, same reaction, shared input] GNAZ.
- ADCY7 is acted on by [activation] EDN1, EDNRA, PRKCE.
- ADCY7 is acted on by [expression control] SPI1.
- ADCY7 is functionally linked, without direction, to [activation, inhibition, same complex, same reaction, shared input] GNAI1, GNAI2, GNAI3.
- ADCY7 is functionally linked, without direction, to [activation, inhibition] GNAO1.
- ADCY7 is functionally linked, without direction, to [same complex, same reaction, shared input] GNAT3.
- ADCY7 is functionally linked, without direction, to [same complex, shared input] CTNNB1, TCF7L2.
- ADCY7 is functionally linked, without direction, to [same reaction] ADCY1, ADCY2, ADCY3, ADCY4, ADCY5, ADCY6, ADCY8, ADCY9, CALM3.